Regulon: FabR regulon
Species: Shewanella pealeana ATCC 700345
Database: RegPrecise 3
Biological process: Fatty acid biosynthesis
Effector: Unsaturated acyl-ACP; Unsaturated acyl-CoA
Regulator family: TetR
Regulator locus tag: Spea_0163
Regulog: FabR - Shewanellaceae
Regulator type: Transcription factor
Regulation mode: repressor
Size: 14 genes in 9 operons
Method: comparative genomics reconstruction; positions are relative to the first gene's start codon

Regulated operons:
Operon hylII
  Site: AGCTTACACGTGTTCGCT at -36 (score 6.3)
  hylII (Spea_2385): COG1272: Predicted membrane protein hemolysin III homolog
Operon lcfE
  Site: GCGGAACACTTGTAAGCT at -34 (score 4.6)
  lcfE (Spea_4186): Long-chain-fatty-acid--CoA ligase (EC 6.2.1.3)
Operon fadL
  Site: AGCGTACACTTGTACGCT at -319 (score 6.4)
  fadL (Spea_2609): Long-chain fatty acid transport protein
Operon plsC-rraB
  Site: AGGCTACACGTGTAAACT at -104 (score 4.8)
  plsC (Spea_3713): 1-acyl-sn-glycerol-3-phosphate acyltransferase (EC 2.3.1.51)
  rraB (Spea_3712): Ribonuclease E inhibitor RraB
Operon pfaR-pfaA-pfaB-pfaC-pfaD
  Site: AGCTTACAAGTGTTCACT at -207 (score 5.5)
  pfaR (Spea_2906): transcriptional regulator for synthesis of eicosapentaenoic acid, PfaR
  pfaA (Spea_2907): omega-3 polyunsaturated fatty acid synthase subunit, PfaA
  pfaB (Spea_2908): omega-3 polyunsaturated fatty acid synthase subunit, PfaB
  pfaC (Spea_2909): omega-3 polyunsaturated fatty acid synthase subunit, PfaC
  pfaD (Spea_2910): Enoyl-[acyl-carrier-protein] reductase [FMN] (EC 1.3.1.9), inferred for PFA pathway
Operon fadE3
  Site: AGCGTACACGCGTAAGCT at -167 (score 5.9)
  fadE3 (Spea_1234): Acyl-CoA dehydrogenase, short-chain specific (EC 1.3.99.2)
Operon fabR
  Site: AGCGTACATCTGTACGCC at -55 (score 6)
  fabR (Spea_0163): Unsaturated fatty acid biosythesis repressor FabR, TetR family
Operon fabA
  Site: AGCGTACACGTGTTCGCT at -55 (score 6.4)
  fabA (Spea_1951): 3-hydroxydecanoyl-[acyl-carrier-protein] dehydratase (EC 4.2.1.60)
Operon OLE1
  Site: GGCGTACAGATGTACGCT at -9 (score 6)
  OLE1 (Spea_0162): Fatty acid desaturase (EC 1.14.19.1)
